probable transcriptional regulator (PA2076)

Organism: Pseudomonas aeruginosa PAO1
Location: Cytoplasmic
General function: regulation of transcription, DNA-templated
Specific function: sequence-specific DNA binding transcription factor activity